# fucose-binding lectin PA-IIL LecB (lecB, PA3361)

Organism: Pseudomonas aeruginosa PAO1
Location: Outer Membrane
General function: movement of cell or subcellular component, single-species biofilm formation
Specific function: carbohydrate binding